Reaction: dolichyl phosphate (MNXM1107957) + glycan G10595 (MNXM1111) = (GlcNAc)2(Man)5(PP-Dol)1 (MNXM726735) + dolichyl beta-D-mannosyl phosphate (MNXM733595)
Not balanced or not checked.
Compounds:
- dolichyl phosphate (MNXM1107957; chebi:16214), C25H45O4P, charge 0, SMILES CC(C)=CCC/C(C)=C/CC/C(C)=C/CC/C(C)=C\CCC(C)CCOP(=O)(O)O
- glycan G10595 (MNXM1111; chebi:53023), C77H132N2O47P2, charge 0, SMILES CC(=O)N[C@H]1[C@H](O[C@H]2[C@H](O)[C@@H](NC(C)=O)[C@@H](OP(=O)(O)OP(=O)(O)OCCC(C)CC/C=C(\C)CC/C=C(\C)CC/C=C(\C)CCC=C(C)C)O[C@@H]2CO)O[C@H](CO)[C@@H](O[C@@H]2O[C@H](CO[C@H]3O[C@H](CO)[C@@H](O)[C@H](O[C@H]4O[C@H](CO)[C@@H](O)[C@H](O)[C@@H]4O)[C@@H]3O)[C@@H](O)[C@H](O[C@H]3O[C@H](CO)[C@@H](O)[C@H](O)[C@@H]3O[C@H]3O[C@H](CO)[C@@H](O)[C@H](O)[C@@H]3O[C@H]3O[C@H](CO)[C@@H](O)[C@H](O)[C@@H]3O)[C@@H]2O)[C@@H]1O
- (GlcNAc)2(Man)5(PP-Dol)1 (MNXM726735; seedM:cpd21503)
- dolichyl beta-D-mannosyl phosphate (MNXM733595; chebi:17624), C31H55O9P, charge 0, SMILES CC(C)=CCC/C(C)=C/CC/C(C)=C/CC/C(C)=C\CCC(C)CCOP(=O)(O)O[C@@H]1O[C@H](CO)[C@@H](O)[C@H](O)[C@@H]1O

The same reaction in each source database:
- ModelSEED: Dolichyl phosphate D-mannose + (GlcNAc)2(Man)5(PP-Dol)1 = Dolichyl phosphate + (GlcNAc)2(Man)6(PP-Dol)1

Names: R_R06258_c

Source identifiers: ModelSEED rxn31499
MetaNetX MNXR179842
